MPC1 (brain protein 44-like)
Signalling relations curated in SPIKE. Organism: Homo sapiens.

Interacts with: ACTC1 (IP) [PMID 16169070]; GABARAP (IP) [PMID 16169070]; MAGED1 (IP) [PMID 16169070, 16713569]